GRIA2 (Homo sapiens): relations recorded in Comparative Toxicogenomics Database
Pathway Commons computed the links between genes from records about chemicals. Many just mean that two genes share a chemical or a treatment in the cited papers.

GRIA2 has its expression controlled by APP; BDNF [PMID 33713149]; BMP4 [PMID 34480604]; EGF [PMID 34480604]; FGF1 [PMID 34480604]; FGF2 [PMID 34480604]; FGF9 [PMID 34480604]; GDNF [PMID 33713149]; HGF [PMID 34480604]; INHBA [PMID 34480604]; NOG [PMID 27188386]; PSEN1; SNAP25 [PMID 28412278]; TGFB3 [PMID 33713149]; WNT3A [PMID 34480604].
GRIA2 is affected by 3',5'-cyclic AMP [PMID 33713149]; CGP 52608 [PMID 28238834]; CHIR 99021 [PMID 34480604]; Delta(9)-tetrahydrocannabinol [PMID 27567873, 29230395]; L-ascorbic acid [PMID 33713149, 34480604]; L-ascorbic acid 2-phosphate [PMID 34480604]; N-methyl-4-phenylpyridinium [PMID 24810058]; Selenium [PMID 19244175]; Vitamin E [PMID 19244175]; XAV939 [PMID 34480604]; antimycin A [PMID 33512557]; arotinoid acid [PMID 34480604]; arsenite(3-) [PMID 23974009]; azoxystrobin [PMID 33512557]; benzo[a]pyrene [PMID 27901495, 28412278]; bisphenol A [PMID 22504913, 25181051, 30953815, 31601247, 32156529]; cannabidiol [PMID 27567873]; cocaine [PMID 16363995]; cortisol [PMID 34480604]; cyclosporin A [PMID 33631201]; cytarabine [PMID 21198554]; deguelin [PMID 33512557]; dorsomorphin [PMID 27188386]; flame retardant [PMID 27219277]; ivermectin [PMID 32959892].
GRIA2 is affected by nickel atom [PMID 14575637, 24768652, 25583101]; picoxystrobin [PMID 33512557]; pyrimidifen [PMID 33512557]; rotenone [PMID 33512557]; tebufenpyrad [PMID 33512557]; thifluzamide [PMID 33512557]; trichostatin A [PMID 14575637, 24935251, 26272509, 27188386]; valproic acid [PMID 23179753, 24383497, 25979313, 28001369]; vorinostat [PMID 27188386].
GRIA2 is in a complex with RORA.